Possible Homo sapiens genes, matched automatically to the figure's text: HMGB1, TLR4, MYD88, NOD2

Caption: The complexity of AM death Regulation following infection, trauma, and HS. LPS, an important PAMP molecule derived from Gram negative bacteria acting through TLR4 promotes AM necroptosis. However, DAMP molecules released from tissue damage, which is a resultant of severe trauma and HS, significantly influence the regulation of AM death. For example, DAMP molecule HMGB1 acting through cell surface RAGE and MyD88-dependent pathway (as illustrated in Fig. ) ameliorates the TLR4-mediated AM necroptosis. On the other aspect, HMGB1triggers RAGE-dynamin-dependent endocytosis of HMGB1, which promotes AM pyroptosis. HMGB1/TLR4 signaling upregulates NOD2 expression in AM and sensitizes them to subsequent NOD2 ligand MDP to induces autophagy in AM, which negatively regulates lung inflammation through feedback suppression of NOD2-RIP2 signaling and inflammasome activation. DAMP molecule CIRP acts through TLR4-MyD88 signaling to induce mtDNA fragmentation in AM, via a pathway in which NADPH oxidase-derived ROS served as a major mediator for the induction of endonuclease G, which, in turn, directly mediates mtDNA fragmentation. Fragmented mtDNA then triggered AM autophagy and necroptosis through separate signaling pathways, although autophagy also suppressed AM necroptosis, to attenuate propagation of local inflammation. Therefore, AM autophagy represents an intracellular negative regulation of AM death, whereas, pyroptosis serves as a dominant AM death form in a condition combined with infection, trauma and hemorrhage
Paper: Regulation of alveolar macrophage death in acute lung inflammation. Erica K Y Fan, et al. Respir Res. 2018;19:50. PMC5872399, F5
Pathway figure: The complexity of AM death Regulation following infection, trauma, and HS
